DCLK2 (Homo sapiens): relations recorded in HumanCyc
Pathway Commons derived these pairs by rule from the database's reactions. Any PMIDs belong to those reactions, and may not test the pair.

DCLK2 catalyses a step that follows the step catalysed by OGA [PMID 11788610].